Reaction: CTP = diphosphate + CTP_biomass
Not balanced or not checked.
Compounds:
- CTP (MNXM1103718; chebi:37563), C9H12N3O14P3, charge -4, SMILES NC1=NC(=O)N([C@@H]2O[C@H](COP(=O)([O-])OP(=O)([O-])OP(=O)([O-])[O-])[C@@H](O)[C@H]2O)C=C1
- diphosphate (MNXM11; chebi:33019), HO7P2, charge -3, SMILES [H]OP(=O)([O-])OP(=O)([O-])[O-]
- CTP_biomass (MNXM507230; seedM:cpd29755)

The same reaction in each source database:
- ModelSEED: CTP = PPi + CTP_biomass

Names: R_Bc37

Source identifiers: ModelSEED rxn31144
MetaNetX MNXR179684
